Phenylalanine, tyrosine and tryptophan biosynthesis in Limosilactobacillus fermentum ATCC 14931
Subsystem of Koduru2022 - Lactobacillus fermentum ATCC 14931 (BioModels MODEL2210190004), a genome-scale metabolic model of Limosilactobacillus fermentum ATCC 14931. It holds 22 reactions and 19 genes.

1. shikimate kinase (SHKK), EC 2.7.1.71
   ATP + Shikimate => ADP + H+ + Shikimate 5-phosphate  (cytoplasm)
   Genes: COBRAProtein464

2. 3-phosphoshikimate 1-carboxyvinyltransferase (PSCVT), EC 2.5.1.19
   Phosphoenolpyruvate + Shikimate 5-phosphate <=> 5-O-(1-Carboxyvinyl)-3-phosphoshikimate + Phosphate  (cytoplasm)
   Genes: COBRAProtein436

3. chorismate synthase (CHORS), EC 4.2.3.5
   5-O-(1-Carboxyvinyl)-3-phosphoshikimate => Chorismate + Phosphate  (cytoplasm)
   Genes: COBRAProtein142

4. chorismate mutase (CHORM), EC 5.4.99.5
   Chorismate => Prephenate  (cytoplasm)
   Genes: COBRAProtein141 or COBRAProtein140

5. Prephenate dehydratase (PPHNDHT), EC 4.2.1.51
   H+ + Prephenate => CO2 + H2O + Phenylpyruvate  (cytoplasm)
   Genes: COBRAProtein406

6. phenylalanine transaminase (PHETA), EC 2.6.1.58
   2-Oxoglutarate + L-Phenylalanine <=> L-Glutamate + Phenylpyruvate  (cytoplasm)
   Genes: COBRAProtein301

7. tyrosine transaminase (TYRTA), EC 2.6.1.5
   2-Oxoglutarate + L-Tyrosine <=> 3-(4-Hydroxyphenyl)pyruvate + L-Glutamate  (cytoplasm)
   Genes: COBRAProtein301

8. aromatic amino acid aminotransferase tyrosine (TYRTA2), EC 2.6.1.5
   4-Methyl-2-oxopentanoate + L-Tyrosine <=> 3-(4-Hydroxyphenyl)pyruvate + L-Leucine  (cytoplasm)
   Genes: COBRAProtein429

9. aromatic amino acid aminotransferase tyrosine (TYRTA3), EC 2.6.1.5
   (S)-3-Methyl-2-oxopentanoate + L-Tyrosine <=> 3-(4-Hydroxyphenyl)pyruvate + L-Isoleucine  (cytoplasm)
   Genes: COBRAProtein427

10. aromatic amino acid aminotransferase tyrosine (TYRTA4), EC 2.6.1.5
   Indolepyruvate + L-Tyrosine <=> 3-(4-Hydroxyphenyl)pyruvate + L-Tryptophan  (cytoplasm)
   Genes: COBRAProtein303

11. aromatic amino acid aminotransferase tyrosine (TYRTA5), EC 2.6.1.5
   Phenylpyruvate + L-Tyrosine <=> 3-(4-Hydroxyphenyl)pyruvate + L-Phenylalanine  (cytoplasm)
   Genes: COBRAProtein83 or COBRAProtein529

12. aromatic amino acid aminotransferase phenylalanine (PHETA2), EC 2.6.1.58
   4-Methyl-2-oxopentanoate + L-Phenylalanine <=> L-Leucine + Phenylpyruvate  (cytoplasm)
   Genes: COBRAProtein301

13. aromatic amino acid aminotransferase tryptophan (TRPTA2), EC 2.6.1.27
   4-Methyl-2-oxopentanoate + L-Tryptophan <=> Indolepyruvate + L-Leucine  (cytoplasm)
   Genes: COBRAProtein84 or COBRAProtein111 or COBRAProtein301

14. aromatic amino acid aminotransferase phenylalanine (PHETA4), EC 2.6.1.58
   Indolepyruvate + L-Phenylalanine <=> Phenylpyruvate + L-Tryptophan  (cytoplasm)
   Genes: COBRAProtein301

15. aromatic amino acid aminotransferase phenylalanine (PHETA3), EC 2.6.1.58
   (S)-3-Methyl-2-oxopentanoate + L-Phenylalanine <=> L-Isoleucine + Phenylpyruvate  (cytoplasm)
   Genes: COBRAProtein301

16. aromatic amino acid aminotransferase tryptophan (TRPTA3), EC 2.6.1.27
   (S)-3-Methyl-2-oxopentanoate + L-Tryptophan <=> L-Isoleucine + Indolepyruvate  (cytoplasm)
   Genes: COBRAProtein84 or COBRAProtein111 or COBRAProtein301

17. Phenylpyruvate decarboxylase (PHPDC), EC 4.1.1.43
   H+ + Phenylpyruvate => CO2 + Phenylacetaldehyde  (cytoplasm)
   Genes: COBRAProtein146

18. aromatic amino acid aminotransferase (AAAAT), EC 2.6.1.57
   L-Glutamate + keto-Phenylpyruvate <=> 2-Oxoglutarate + L-Phenylalanine  (cytoplasm)
   Genes: COBRAProtein83 or COBRAProtein529

19. prephenate dehydrogenase (PPND), EC 1.3.1.12
   NAD+ + Prephenate => 3-(4-Hydroxyphenyl)pyruvate + CO2 + NADH  (cytoplasm)
   Genes: COBRAProtein422

20. L arogenate 2 oxoglutarate aminotransferase (ARGNAT_L), EC 2.6.1.79
   L-Arogenate + Oxaloacetate <=> L-Aspartate + Prephenate  (cytoplasm)
   Genes: COBRAProtein109

21. 2-keto-4-pentenoate hydratase (OP4ENH), EC 4.2.1.80
   H2O + 2-Oxopent-4-enoate <=> 4-Hydroxy-2-oxopentanoate  (cytoplasm)
   Genes: COBRAProtein35

22. Indole 3 acetamide amidohydrolase (AMID3), EC 3.5.1.4
   H2O + Indole 3 acetamide => Indole 3 acetate + Ammonium  (cytoplasm)
   Genes: COBRAProtein567